GHSR1a-HCRTR1 complex
Homo sapiens, CORUM

Growth hormone secretagogue receptor 1alpha (GHSR1a) and Orexin 1 receptor (OX1R, HCRTR1) are involved in various important physiological processes, and have many similar characteristics in function and distribution in peripheral tissues and the central nervous system. Ghrelin stimulated GHSR1a/OX1R heterodimer cells to increase the activation of Galphas protein, compared to the cells that express GHSR1a. Stimulation of GHSR1a/OX1R heterodimers with orexin-A did not alter GPCR interactions with Galpha protein subunits. GHSR1a/OX1R heterodimers induced Galpha-s and downstream signaling pathway activity, including increase of cAMP-response element luciferase reporter activity and cAMP levels (PMID: 30065627). GHSR is alternatively spliced, the splice variant in this complex is variant 1a.

Synonyms: GHSR1a-OX1R complex
Functions: cAMP biosynthetic process; G protein-coupled receptor signaling pathway; calcium ion import
Cell line: HEK293 cells
Purification: bioluminescence resonance energy transfer; coimmunoprecipitation; fluorescent resonance energy transfer
Reference: PMID 30065627

Subunits (2):
- GHSR (growth hormone secretagogue receptor): Growth hormone secretagogue receptor type 1
- HCRTR1 (hypocretin receptor 1): Orexin/Hypocretin receptor type 1
